Tetracycline
Bos taurus, Comparative Toxicogenomics Database, MeSH D013752

Tetracycline results in increased degradation of protein:
- ALB (PMID 11976059)

Interactions in context:
- [Tetracycline co-treated with Copper] results in increased degradation of ALB protein (PMID 11976059)
